cilia- and flagella-associated protein 206
KEGG ortholog K25471
Symbol: CFAP206

Functional classification
* KEGG Orthology (KO) > Brite Hierarchies > Protein families: signaling and cellular processes > Cilium and associated proteins
* Cilium and associated proteins > Motile cilia and associated proteins > Other motile cilia associated proteins

Genes in model organisms
* Homo sapiens (human): CFAP206
* Mus musculus (house mouse): Cfap206
* Drosophila melanogaster (fruit fly): CG13436
* Rattus norvegicus (rat): Cfap206
* Danio rerio (zebrafish): cfap206

References
* Beckers A et al. The FOXJ1 target Cfap206 is required for sperm motility, mucociliary clearance of the airways and brain development. Development 147:dev188052 (2020) doi:10.1242/dev.188052
